# UME6 regulon (part 2 of 7)

Organism: Saccharomyces cerevisiae S288c
Source: YEASTRACT+
Targets: 6067 genes: 421 with DNA binding evidence, 6057 with expression evidence, 411 with both
Sign: positive means that the factor raises the gene's expression

COS4, SNO3, THI5, ZNF1, YFL051C, FMP32, OTU1, ACT1, TUB2, HAC1, AGX1, BST1, EPL1, GAT1, LPD1, AUA1, WWM1, SMC1, SEC4, YPI1, RPN11, UBP6, AIP5, YFR018C, LSB3,
HIS2, ECO1, QCR6, KEG1, CNN1, BNA6, KGD4, PRE4, RET2, RPN12, IRC7, YFR057W, COS12, YGL258W-A, RTG2, HFM1, BRR6, ANK1, DOC1, CSE1, SAP4, SHE10, OST5, MTC3, VRG4,
COG1, MDM34, KIP3, SKI8, YPT32, KEX1, MCM6, EMP24, IME4, COX13, COX4, YGL185C, TOS3, BUD13, YRB30, RAD54, AIM14, YGL159W, MRF1, HUL5, YGL140C, PCL10, SNT2, CEG1, SRM1,
PAN2, SPC105, NBP35, MMS2, YGL081W, MPC1, KXD1, HNM1, MPS2, NPY1, ALG2, PYC1, DUO1, YBP2, RAD6, GEP7, RPT6, RNA15, YGL039W, VIR1, HOP2, CWH41, PGD1, STT3, KAP122,
PDR1, ERG4, SCL1, SWC4, NMA2, SNU71, EAT1, YGR016W, YGR017W, MTL1, MSP1, GSC2, ACB1, ORM1, BUD9, TAM41, UFD1, LST7, ERG25, ART5, TWF1, PRP31, DBF2, ASK10, TEL2,
PCP1, DAM1, YGR117C, YGR126W, YGR127W, PRE9, LSB1, CBF2, RSR1, RTS3, PEX35, TIM13, UBR1, CRH1, SNG1, YPP1, YCH1, MVB12, CIR1, SER2, TOS2, PHB2, YHB1, MIC26, PEX21,
YAP1802, LSC2, BRF1, RIE1, PUP2, COQ6, SAY1, CAB4, SCW4, BGL2, BIO2, COS6, YRF1-3, COS8, DFP4, SBP1, ECM29, RIM101, RIM4, MCO14, LEU5, VPS29, SPO13, YSC84, YSC83,
MYO1, RPN1, SLT2, NEL1, NCP1, DDE1, FSH1, SMF2, COX6, CUP1-1, CUP1-2, PAN5, PCL5, PTC7, KSP1, NAM8, RPF1, YNG2, HXT4, TRA1, GEP4, BIG1, CDC12, GGA2, CTM1,
ERP5, CIA2, EPT1, YHS7, ECM14, IGO2, DCD1, SKG6, SPO16, RTT107, YAP1801, MPC2, SOL3, DNA2, MTG2, ATG7, SPC97, OYE2, RGD3, KOG1, GPI16, LNP1, RPN10, SMN1, CRG1,
YHR214W, YHR214W-A, PAU14, IMA3, SUC2, SMU2, BNR1, AIM20, COA1, UBP7, RRD1, VPR1, SLN1, ATG32, PAN6, NDC80, SSL2, CCT2, AXL2, TPM2, VHS2, FLX1, CSM2, ASG1, TAO3,
RRT14, KGD1, AYR1, SIM1, QDR2, QDR1, RPI1, PRM5, NUP159, HPM1, SEC24, YIL108W, PFK26, MOB1, FMC1, FYV10, PRK1, ICE2, YIL089W, AVT7, KTR7, SDS3, CAB2, THS1, SEC28,
RPN2, SPO22, HOP1, MAM33, SEC6, YIL067C, YRB2, ARC15, SNP1, GPP1, MMF1, PCL7, NEO1, SYG1, AGE2, CBR1, PKP1, GVP36, APQ12, TED1, CAP2, ULP2, SSM4, EMC5, IRR1,
ATG45, YKE4, TIM44, HIS6, VID28, BAR1, YIL014C-A, PDR11, TIR3, DOT5, EST3, URM1, NAS2, YIA6, EPS1, BET1, CFD1, SGN1, AIM21, DJP1, IST3, PAN1, EGH1, PRI1, MSL1,
DSN1, STS1, SQT1, FLO11, SEC11, DAL81, INA22, MND2, DCG1, MGA2, HYR1, YPS6, YIR042C, PAU1, IMA4, YJL218W, NUC1, CDC6, SWE1, MNN11, ATG27, KRE9, RFA3, TOH1, QCR8,
HSP150, INO1, DAS1, SMT1, YUR1, GLG2, YJL132W, PBS2, RPE1, YJL118W, CCT7, SET4, MEF2, CHS6, PHS1, RRN7, CCT3, MAD3, CCT8, OST1, PRE3, POL31, SUI2, SPC1, CAL4,
GPI14, REC107, LSM8, MDE1, RBH2, GEA1, CPR7, POL32, CYC1, BFA1, KCH1, CDC8, CCT5, HAM1, MIR1, AIM24, EAF6, EMC2, IME1, SFC1, YJR098C, NNF1, TDA4, STE24, ILM1,
ATP2, XPT1, SGM1, YJR142W, BAT2, THI11, SOR1, COS5, COS9, MNN4, YKT6, MST1, SPE1, MCD4, PIR3, YKL162C, KDX1, RCN1, SRP102, SDH1, RPT1, SDH3, TGL1, MYO3, YPK1,
SBA1, PRR1, RAD27, KTI12, HAP4, AAT1, HSL1, MIF2, CYT2, MDH1, SMY1, LHS1, YNK1, MSN4, DEF1, MDM35, CSE4, DCW1, PRI2, NFU1, PTM1, TFA1, ATP7, PUT3, LAC1,
VPS1, YKR018C, RQT4, GMH1, SPC34, KAE1, UTH1, SHB17, PLN1, DYN1, RHO4, KTR2, TFA2, DRE2, DAD2, OMA1, TVP38, PXL1, SRL3, UBP11, GEX2, PAU18, AYT1, GTT2, YLL054C,
FRE6, LDB18, ATG10, UBI4, ISA1, MMM1, DNM1, PAM18, LOT6, SDO1, IZH3, UBR2, SED5, SMF3, COX12, NFG1, EMA19, NRS1, REX2, MEF1, GAL2, GAA1, KIN2, ICT1, ERG27,
LCL2, HOG1, AVL9, CLF1, YLR126C, CKI1, SLX4, RKM5, PCD1, ACS2, UPS2, APS1, VTA1, MMR1, HCR1, PBA1, QRI5, FRE1, YLR225C, THI7, IRC20, RCK2, YEF3, RED1, BOP2,
MCM5, YLR278C, RSO55, PUT7, GUF1, SEC72, ATP14, ECM38, EXG1, HRI1, ACO1, UBC12, ATG39, SPH1, NKP2, TMA10, REC102, MID2, VPS38, DCR2, VAC14, CCW14, COX8, SEI1, VIP1,
CTR3, RPN13, TDA5, ATG23, DIF1, CAR2, HMG2, PAU4, YLR462W, YRF1-4, YRF1-5, COS3, ERG13, PGA3, TUB3, NDI1, ZDS2, CUE4, TAF13, PRE8, AIM33, TUB1, YML083C, ATP18, CPR3,
POB3, TEM1, PIF1, OGG1, NTE1, SML1, CMP2, SPC2, RRN11, CAT2, VPS71, YMD8, RAD52, NDC1, RCF1, UNG1, PPZ1, TAF11, ERV25, ERG6, YAP1, MIX17, AIM34, CLU1, SEC59,
SOK2, PEX9, FMS1, MAC1, UBC7, MRPL3, FAR8, RSF1, MIH1, MCM1, CSM3, FAR3, STV1, AAC1, UBX4, IRC21, PDS5, VPS20, CTF18, ADH3, YTA12, MTG1, ATP25, MUB1, SRT1,
YPK2, PGM2, SPC24, NCW1, DPI35, JLP2, RIM11, SIP5, FDO1, NDE1, LDO45, LDO16, INP2, MME1, ECM5, FPY1, SPT21, RTP1, HSC82, YMR187C, GCV2, SGS1, SPG5, VTI1, CIK1,
YMR206W, YMR209C, MGL2, EFR3, GAS3, SKY1, ERG8, ORA1, RNH1, RNA1, BCH1, DFG5, YHM2, COA6, FAA4, COX7, YMR265C, RCE1, BUL1, DSK2, ATR2, HSH155, GSR1, LCB1, LIP1,
YME2, FKS3, GAS1, ELP6, PRE5, ADH6, YRF1-6, COS1, SNO2, THI12, LEM3, ABH1, ATP11, RFA2, STB1, CLA4, MSB3, WSC2, BOR1, PIK1, IST1, POL2, ORC5, ATX1, NRD1,
RAD50, LAP3, BNI4, RRG9, MRX7, YNL208W, RTT106, SRP1, PBR1, TDA7, YNL165W, IBD2, NSG2, PGA2, AAH1, EAF7, CPT1, NRK1, FAR11, SPC98, NMA111, YNL108C, POL1, AVT4, RHO2,
TOP2, END3, PMS1, SWS2, TPM1, NIS1, MLF3, MSK1, RNH201, AQR1, YDJ1, POR1, COX5A, ALG11, YNL040W, IDH1, NCE103, HHT2, SPO1, YNL011C, PET8, CIT1, ATO2, SMM1, ARE2,
PPG1, HUB1, RSM19, MVD1, YNR061C, YNR064C, YNR065C, AIF1, PAU6, PAU20, YOL159C-A, CSS3, IMA2, HXT11, HPF1, DCP1, PFK27, YOL131W, YGK3, MDH2, TRM13, HRP1, SMF1, MCH4, SKM1,
MSB4, ZEO1, WSC3, NDJ1, TPT1, SDD3, MSH2, ATP19, MDM20, SDH5, NBA1, RTG1, THI20, GAL11, PSK2, NGL1, PRE6, YOL036W, SIL1, GAS5, ESC8, COQ10, YSP3, SGT2, SLG1,
RTS1, ERP4, BUB3, SHE4, CKB2, CUE5, TMC1, LPL1, CKA2, CYT1, CDC21, UFE1, DIA2, OST3, YVC1, PTC5, ECM3, ARF3, CRC1, PIN2, CIM1, RPT5, GCY1, PFY1, AFI1,
YOR131C, IDH2, SIA1, RUP1, LSC1, ELG1, MRPL23, PUP1, GET4, SWT1, SLK19, LIP5, BFR1, DED1, PTP2, NPT1, MCT1, ISU2, ABP140, NAT5, SEC63, CDC31, HNT3, RPT4, RPN8,
GPN2, PNT1, FSF1, MOD5, FSH3, YOR292C, MBF1, BUD7, DGK1, FAA1, PMT3, LDB19, FRT1, MYO2, KRE5, TEA1, SNX3, HAP5, PDE2, PRE10, RAD17, GDH1, PHR1, YOR389W, YRF1-7,
ATP15, ACM1, DIP5, KEL3, FUM1, CUB1, CLN2, RBD2, HUT1, CIN2, HSP82, ALG5, CHP1, MMT2, SAR1, CBP3, IPL1, RKM1, PGC1, AFT2, YIG1, CSM4, DDC1, NAB3, GUP2,
POS5, MF(ALPHA)1, CTI6, CUP9, TRE1, COX10, MRX4, MLH3, BEM4, PRM4, KIP2, RRD2, KES1, FRK1, GIP3, ISU1, ODC1, KAP120, TFB2, HOS3, CAR1, CQD1, DPC25, FMP30, INA17,
MGR2, GLR1, RLM1, YPL088W, BRO1, SEN54, ATP4, MUK1, BTS1, HTC1, ARL3, MNN9, CAM1, YFS1, ERG10, RMI1, ULP1, SWI1, HST2, CIP1, RET3, HAT1, CIT3, PDH1, HAL1,
ICL2, REC8, SUT2, MRX21, DSS4, RLF2, MCM4, ATP20, YME1, HTS1, TIP41, PUF2, MCM16, MSF1, MAK3, ARO7, JID1, FCY1, ROX1, LTP1, TKL1, TEF1, MDM36, LEC1, PRE2,
YTH1, RPN7, YLH47, MSS18, CTF4, MEP3, KAR3, RRP15, ASN1, PIN3, RHO1, VPS4, CSA1, DPB2, BET2, ATG13, QCR2, KIN3, YAR066W, YAR068W, YBL107W-A, MIX23, SRO77, SFT2, ATP1,
ROX3, SCS22, AVT5, ALG3, YBL081W, PRS4, PRX1, KIP1, SKT5, CMC2, YBL055C, MOH1, COR1, ECM13, PRE7, ERD2, POL12, STU1, HEK2, SHE1, PET9, MCM2, PIM1, ACH1, RRN6,
NTH2, COQ1, DSF2, HHT1, YBR013C, GAL7, GAL10, GAL1, POA1, CHS3, EDS1, ATP3, FAT1, CST26, MUM2, TSC3, YBR062C, RDH54, ECM33, SEC18, UBC4, AAC3, YBR085C-A, POL30, SRS2,
GWT1, DPB11, SIP4, ARG3, EXO70, IML2, NET1, SMC3, JEM1, YHC3, BIT61, IKS1, CHM7, SNX4, TAD2, KAR2, BET4, MAD2, YCL019W, EGO2, YDR034C-D, PCC1, YDR034C-C, YDR182W-A, YDR210W-A,
YDR246W-A, YDR524C-B, YER160C, YFL002W-A, NBL1, DPI8, YLR035C-A, HSK3, YLR410W-A, YMR242W-A, HXT12, MCO10, YOR161C-C, YOR192C-A, YOR343W-B, YOR343W-A, YRF1-8, YPL152W-A, SPO24, YAL037C-A, YCL020W, YDR210W-B, YDR261W-A, YDR261W-B, YFL002W-B,
YGR161W-A, YGR161W-B, YLR410W-B, YMR050C, YOR034C-A, YOR192C-B, YOR192C-C, YBL100W-A, YBL100W-B

Microarray analysis - WT vs TF Deletion (indirect evidence; Lardenois 2015, PMID 25957495). Strain SK1. Condition: Grown in sporulation medium (SPII for 4 h) under standard conditions. Transcription factor gene deletion. Genes negatively regulated (648):
YAL064W-B, IML3, CBP6, OPY1, YBR137W, ADH5, TOS1, YSY6, MED8, BEM1, COS111, ERT1, VVS1, TAE1, MIC12, EFM2, PPS1, DPB3, YBR287W, BSD2, PHO89, PAU24, PEX34, HIS4, BIK1,
KCC4, NFS1, NPP1, PHO87, ARE1, TUP1, YCR099C, EMA35, ADH7, YPD1, GYP7, UGA4, GLE1, DLD1, PAR32, ENT1, DMO2, CMR1, CLB3, COP1, RPO21, RDI1, SNA4, EXP1, CYK3,
RAM1, USO1, PSA1, MRP10, SIR2, RTK1, TSC13, SOK1, GAL3, GCV1, REG1, RSM10, NRG1, BAP3, PST1, PPH3, TVP23, RUB1, NUM1, CPR1, ADR1, RAD9, HEM1, RTN1, YDR262W,
MTH1, MGP12, INM2, MHR1, OMS1, YFT2, HXT3, ATP22, SBE2, YPR1, VPS74, FRQ1, ATP17, LSM6, UTP5, HPT1, HKR1, BNA7, APT2, STP1, CWC21, GIN4, AGE1, SDD1, AFG1,
UTR4, TIM9, VAB2, MNN1, SBH2, HOM3, HIS1, FCY2, CEM1, SBH1, IES5, UBP9, UBC6, AVT6, VFA1, COM2, PMD1, UBP5, YER158C, ACT1, MOB2, HAC1, BUD27, SAD1, YFH7,
CMK1, ECO1, OSW7, MNT2, MTO1, OST5, CLG1, SPT16, CHC1, EMP24, YIP4, COX13, SAE2, PMR1, RRT6, PCL10, SNT2, SOH1, GPG1, MLC1, YGK1, ERV14, MIG1, CWH41, CKB1,
PDR1, PMC1, DPC29, MSP1, ERV1, GSC2, RME1, LST7, ADE6, COX18, ROM1, DBF2, GTF1, ASN2, THI4, RSR1, TRS65, CBP4, ERG1, QCR9, CRH1, YPP1, ADE3, ZPR1, CCH1,
SMI1, COQ6, VMR1, MCO14, YHL017W, STE20, SHU1, GPA1, TIM10, TDA3, MAS2, RRF1, MSC7, BCD1, SMF2, COX6, HXT4, GGA2, TOM71, YHR138C, SKG6, CTR2, ERG9, SKN7, PAU14,
SOA1, SMU2, POT1, UBP7, GUT2, RRD1, VPR1, ESL1, MCM10, SLN1, SSL2, CCT2, AXL2, TMA108, OM45, RPL16A, MET18, KGD1, AYR1, SIM1, POG1, QDR1, RHO3, PRM5, HIS5,
COX5B, HPM1, SEC24, YIL108W, PFK26, MOB1, SHQ1, DPH1, XBP1, FMC1, FYV10, BMT5, PRK1, LYS12, RSM25, ICE2, YIL089W, AVT7, AIM19, KTR7, SDS3, CAB2, THS1, RCI37, SEC28,
PCI8, MAM33, SEC6, FIS1, EFM4, YRB2, ARC15, SNP1, YIL055C, GPP1, MMF1, PCL7, DFG10, NEO1, SYG1, MET30, PIG2, AGE2, CBR1, PKP1, GVP36, APQ12, TED1, NOT3, CST6,
CKA1, CAP2, BCY1, EMA17, EMC5, IRR1, YKE4, TIM44, RPB3, VID28, SNL1, BAR1, YIL014C-A, MNT3, PDR11, DOT5, EST3, FAA3, NAS2, YIA6, EPS1, BET1, INP51, SGN1, MPH1,
AIM21, DJP1, IST3, PAN1, EGH1, PRI1, MSL1, DSN1, STS1, VLD1, RPR2, MET28, YAP5, MRS1, SEC11, DAL81, INA22, MND2, DAL2, DAL3, LYS1, NRE1, IRC24, HYR1, GTT1,
YPS6, PAU1, YJL206C, GON7, RFA3, TOH1, FMP33, HSP150, VPS35, ROQ1, YUR1, URA2, LSB6, POL31, RBH2, RAV1, PET191, CYC1, RAD7, PTK2, NPA3, HOC1, JSN1, IME1, PXP2,
DMO1, STR2, TIM8, PMT4, DAN1, YJR154W, SRY1, SAC1, ASH1, SPE1, TPO5, MRPL38, PIR1, PIR3, KDX1, MCR1, MYO3, RAD27, HSL1, MTC2, YJU3, NUP100, YKL063C, OAR1, HCS1,
ATP7, PLN1, FMP46, GLG1, KTR2, MSA2, SRL3, BAS1, PAU18, ATG10, TPO1, DPS1, EMC6, COX17, DRS1, PAM18, RLP24, TEN1, PSR2, COX12, IES3, SHM2, FYV7, MEF1, BUD20,
SIC1, GAL2, NYV1, MIM2, AHP1, YPS1, YPS3, ZRT2, SLS1, DPH6, SMD3, ACS2, RNH203, TFS1, EMG1, MMR1, UPS1, NCW2, PBA1, COA4, LIP2, BOP2, EXG1, MRPL15, CWC24,
YLR326W, FKS1, ADE13, FBP1, CSR1, NAM2, CCW14, COX8, VIP1, PUN1, YML131W, DAT1, COQ5, PML39, YML096W, ALO1, CFF1, COG8, GSF2, YMD8, PPZ1, TAF11, STV1, MOT3, CTF13,
SNO1, SNZ1, MUB1, YPK2, PGM2, SHH3, NCW1, EPO1, SKY1, DFG5, YHM2, GFD1, URA10, DSS1, GSR1, ATM1, SCW10, ADH6, EMW1, STB1, TRF5, CLA4, MRX6, BOR1, LTO1,
RTC4, CRS1, SLA2, LAP3, YNL208W, CHS1, YNL190W, FMP41, IBD2, NAF1, LEU4, MIC27, MLF3, MSK1, TOM7, MTQ1, ARK1, ATO2, CSE2, YNR021W, ALG12, ABZ1, MRX15, COQ2, BIO5,
MNT4, YNR061C, YNR066C, YNR071C, HXT17, AIF1, PAU6, YOL163W, PEX11, VPS68, SMF1, SKM1, TRM10, ATG19, SDH5, PSH1, GAS5, MDM38, YOL013W-A, RCL1, SLG1, CYC2, IRC23, CKA2, DIA2,
RKI1, KTR1, VAM3, YOR111W, RIO1, GCY1, IAH1, MDM32, RPB2, DCI1, BFR1, MRM1, SAS5, AIM41, MCP1, TRE2, VPH1, CAF20, FSH3, PLP2, YOR289W, BUD7, YOR302W, CPA1, BIL1,
TEA1, FDH1, YOR389W, YPL277C, SAM4, MDL2, APM1, CLN2, ATG41, SSO1, USV1, CET1, FLC1, RSA1, CUP9, TRE1, DAP1, ATG5, FRK1, MKK2, GIP3, IDI1, GLR1, RLM1, YPL088W,
ATP4, HTC1, SVL3, SKS1, HAA1, DSS4, CSR2, ERV2, YPR063C, GRS2, MDM36, PIS1, RRP9, RRP15, ASN1, PIN3, KRE6, RHO1, NUT2, DPB2, DPM1, QCR2, ARR1, ARR3, CLN3,
CYC3, AVT5, PRS4, MOH1, RCR1, DSF2, MNN2, CPP1, GAL7, GAL10, GAL1, CHS3, CSG2, AKL1, YBR071W, ECM33, YBR085C-A, IST2, RFC5, POL30, GWT1, SIP4, TRL1, SCP160, PSF2,
MPM1, DLS1, MRPL8, AIM22, TAD2, ECM19, FDH2, YCL012C, MHF2, YHR050W-A, CMI7, YLR154W-F, RRT15, DPA10, ERI1, YSF3, YMR242W-A, YNR075C-A, YOR316C-A, COA2, MNC1, YOR034C-A, MIN6

Microarray analysis - WT vs TF Deletion (indirect evidence; Lardenois 2015, PMID 25957495). Strain SK1. Condition: Grown in sporulation medium (SPII for 8 h) under standard conditions. Transcription factor gene deletion. Genes negatively regulated (1614):
YAL064W, YBR096W, EXO84, SIF2, YMC2, SND3, IML3, AIM3, CMD1, ALG1, YSA1, MUD1, CKS1, MEC1, YBR137W, ATG42, APD1, SLI15, TOS1, ARL1, UMP1, EHT1, SMP1, YPC1, MBA1,
PCH2, PGI1, MCM7, COS111, LDH1, HPC2, PDB1, ROT2, ABD1, AAG1, DUT1, RIB5, SHG1, YBR259W, SHM1, SDH8, DPB3, SAF1, DUG2, SSH1, YBR287W, SUL1, PCA1, PHO89, MAL33,
COS2, HMLALPHA2, MRC1, MIC10, PRD1, KAR4, PBN1, EMC1, MGR1, PDI1, GID7, ATG22, GRX1, LSB5, HBN1, AGP1, KCC4, NFS1, DCC1, BUD3, LDB16, CIT2, DFP3, ADP1, CTO1,
MAK32, PET18, YCR023C, NPP1, FEN2, SYP1, BPH1, RBK1, PHO87, MATALPHA2, THR4, YIH1, TVS1, SED4, ATG15, IMG2, FUB1, YCR090C, CDC39, CDC50, OCA4, HMRA2, HMRA1, YCR102C, ADH7,
COS7, THI13, AAD4, GUD1, GYP7, MFG1, OST4, SHS1, CDC13, DTD1, YDL211C, UGA4, MGT1, YDL199C, GGC1, ASF2, SEC31, SNF3, NUS1, UFD2, INH1, DLD2, DLD1, CDC9, ENT1,
ATG9, RPN5, COP1, YDL144C, RGT2, ARF2, RDI1, CDC53, STF1, CDC48, HNT1, CYK3, TMA17, NSE4, QRI7, POL3, DUN1, GET3, BUG1, SNU23, RPN6, PMT1, UBX3, RAM1, YDL086W,
YDL085C-A, VAM6, CBS1, COX9, IDP1, SYO1, RAD59, YDL057W, MCH1, PBP4, SIT4, NPC2, FAD1, MTF2, SIR2, NAT1, GPR1, RPN4, ERP3, CDC7, GRX6, RPT2, ATP16, MCD1, NTH1,
YRB1, SOK1, GAL3, PSF1, RAD61, MLG1, GCV1, NSI1, VPS54, REG1, RAD28, RSM10, HEM13, VMS1, TPI1, DET1, DBF4, CDC34, PST1, YOS9, LCB2, AIM7, OCA6, SNF11, SHU2,
PET100, TFB5, AFR1, ILT1, UBC13, BMH2, DPB4, MTC5, YDR131C, RGP1, MTQ2, DOP1, PEX7, SAN1, CTH1, SEC5, TAF10, STB3, HSP42, ARG82, SDH4, NVJ3, SAS4, CDC1, UPS3,
CCT6, SPC19, MSC2, CPP2, GCD6, TCP1, ADR1, GTB1, COX20, MRPL7, AMD2, YDR248C, PAM1, CHL4, RMD5, HSP78, YDR262W, HEL2, GLO2, TLD1, RNH202, RTT103, MHR1, ATP5, PRO1,
CPR5, PMT7, GIC2, SSF2, PIB1, MCM21, YFT2, SWA2, MRPL35, TIM11, IRC3, MRX8, PAL1, ATP22, SBE2, YPQ2, TRR1, MOR1, YPR1, FRQ1, ATP17, NKP1, MUS81, RPT3, URH1,
PDR15, TRS120, YDR415C, HKR1, SNX41, RPN9, BNA7, GPI17, PPM1, PPZ2, LRS4, APT2, PPN1, NHX1, MRPL28, SDC1, JIP4, SNF1, PHO8, CWC21, VPS52, VPS60, SLD5, SAM2, GIN4,
SDH7, EMI1, GRX2, GRH1, FPR2, URC2, SNA2, QCR7, APA2, CAB1, YRF1-1, RMD6, DLD3, HPA3, SIT1, NPR2, AFG1, RAD23, MCM3, RIP1, GEA2, UBC8, GCN4, MIT1, MNN1,
PMI40, FMP52, PAC2, YER010C, PRE1, PRP22, AFG3, SBH2, RPN3, PRO3, YAT2, CHO1, MIG3, YPT31, SAH1, ACA1, ISD11, PIC2, HMF1, CEM1, RNR1, VTC1, YOS1, AIM9, ILV1,
AIM10, AIM11, PUP3, RAD51, AST2, KAP123, SHO1, AVT6, VFA1, GDI1, RTR1, EMP65, COX15, DDI1, UBP5, FTR1, SCC4, SPT15, UBP3, BCK2, ADK2, RAD3, RAD24, PDA1, PUG1,
YRF1-2, COS4, SNO3, THI5, AAD16, AAD6, ZNF1, FMP32, OTU1, ACT1, TUB2, AGX1, BST1, GAT1, LPD1, WWM1, SMC1, SEC4, VTC2, NIC96, YPI1, RPN11, FAR7, GCN20, UBP6,
AIP5, IGD1, YFR018C, FAB1, ROG3, LSB3, HIS2, ECO1, MET10, SMC2, QCR6, KEG1, IRC6, CNN1, KGD4, PRE4, RET2, RPN12, IRC7, COS12, MNT2, RTG2, BRR6, ANK1, KAP114,
DOC1, CSE1, OST5, COG1, MDM34, SKI8, YPT32, SIP2, CHC1, KEX1, MCM6, GCN1, IME4, COX13, COX4, YGL185C, MPT5, BUD13, YRB30, RAD54, AIM14, YGL159W, AMS1, LYS5, NUT1,
TIP20, HUL5, YGL140C, SEC27, PCL10, SNT2, CEG1, SOH1, COQ8, YGL114W, SRM1, PAN2, MMS2, MAD1, MPC1, HNM1, HSF1, AFT1, MNP1, NPY1, ALG2, PYC1, DUO1, YBP2, GEP7,
ERV14, RPT6, HEM2, VIR1, HOP2, CWH41, PIB2, STT3, PDR1, ERG4, SCL1, PMA1, RPN14, ERG26, SWC4, NMA2, SNU71, YGR017W, MTL1, ERV1, CAX4, BUD9, MTE1, UFD1, LST7,
ERG25, YGR067C, ROM1, PRP38, TWF1, MRP13, DBF2, ASK10, PCP1, VMA21, VOA1, YGR117C, MEP1, YGR126W, YGR127W, FHN1, PHB1, CAF130, PRE9, LSB1, CBF2, VPS62, RSR1, CYS4, RTS3,
PEX35, TIM13, UBR1, CRH1, XKS1, SNG1, YPP1, MVB12, CIR1, RTA1, RSM27, CCH1, CRM1, PHO81, YHB1, MIC26, PEX21, PFK1, YAP1802, RIE1, NOP19, PUP2, COQ6, APL6, SAY1,
SCW4, YOR1, BIO2, MAL11, COS6, YRF1-3, CBP2, SBP1, OCA5, RIM101, RIM4, YLF2, YHL008C, HSE1, LEU5, VPS29, YSC84, YSC83, RPN1, SLT2, PIH1, NCP1, DDE1, YHK8, COX6,
VMA22, PAN5, HTD2, QNS1, PTC7, YHR078W, KSP1, NAM8, HXT4, HXT1, SFB3, BIG1, KIC1, CDC12, GGA2, CTM1, ERP5, YHR112C, TOM71, CIA2, YHS7, ARP1, YHR131C, ECM14, IGO2,
SPL2, YHR140W, DSE2, SPO16, RTT107, ATG7, SPC97, CTR2, ROF1, RGD3, KOG1, GPI16, CTF8, LNP1, RPN10, SMN1, SET5, CRG1, YHR210C, NIT1, SUC2, SMU2, POT1, COA1, UBP7,
VPR1, SLN1, SSL2, CCT2, AXL2, VHS2, CSM2, TAO3, MET18, KGD1, AYR1, SIM1, QDR1, HIS5, HPM1, SEC24, YIL108W, PFK26, MOB1, FMC1, FYV10, YIL092W, YIL089W, AVT7, AIM19,
KTR7, SDS3, CAB2, RCI37, SEC28, RPN2, MAM33, SEC6, YRB2, ARC15, SNP1, RGI2, VHR1, GPP1, MMF1, PCL7, SYG1, AGE2, CBR1, PKP1, GVP36, APQ12, TED1, CST6, CAP2,
BCY1, ULP2, SSM4, EMA17, EMC5, IRR1, ATG45, TIM44, VID28, BAR1, YIL014C-A, MNT3, PDR11, TIR3, DOT5, EST3, URM1, NAS2, YIA6, EPS1, BET1, YIL001W, SGN1, AIM21, IST3,
PAN1, EGH1, PRI1, MSL1, STS1, YIR016W, MET28, YAP5, FLO11, SEC11, DAL81, INA22, MND2, DAL2, DCG1, DAL3, IRC24, HYR1, YPS6, YJL218W, NCE101, RCY1, UBP12, ELO1, CDC6,
SWE1, ATG36, GON7, ATG27, KRE9, RFA3, HSP150, VPS35, INO1, DAS1, SMT1, YUR1, GLG2, YJL132W, URA2, PBS2, NIT2, RPE1, ASF1, PRM10, MEF2, PHS1, BCK1, MPS3, VTC4,
CCT8, OST1, PRE3, AVT1, SAG1, APL1, POL31, SUI2, SPC1, CAL4, GPI14, REC107, MDE1, RBH2, GEA1, CPR7, RAV1, POL32, CYC1, OSM1, CDC8, ARP3, RFC2, MIR1, AIM24,
EAF6, EMC2, BIR1, JSN1, IME1, SFC1, YJR098C, URA8, PXP2, NNF1, STE24, ILM1, ATP2, IBA57, VPS70, EFM3, XPT1, SGM1, MCM22, TIM8, YJR142W, PMT4, BAT2, YJR149W, THI11,
COS5, MCH2, SRY1, JEN1, OXP1, DOA1, MST1, SDS22, SPE1, PIR3, YKL162C, ELF1, RCN1, GPM1, SDH1, RPT1, SDH3, APL2, MYO3, YPK1, PRR1, KTI12, HSL1, MIF2, CYT2,
MDH1, HOT13, SMY1, OSI1, YNK1, MSN4, FBA1, MPE1, OAR1, MDM35, ASK1, DCW1, PRI2, NFU1, PTM1, AIM26, YKL033W-A, TTI1, TFA1, HCS1, ATP7, PUT3, CCE1, UFD4, LAC1,
CAP1, MRP17, DID4, VPS1, MRPL13, FPT1, YPT52, MIC60, YKR018C, ALY1, NTR2, GMH1, UTH1, SHB17, PLN1, HFL1, MRS4, YSR3, DYN1, RHO4, KTR2, TFA2, YKR070W, AIM29, MTD1,
OMA1, SRL3, UBP11, AYT1, GTT2, YLL054C, FRE6, LDB18, SDH2, TPO1, ISA1, PUF3, MMM1, RTT109, DNM1, SSL1, NSE1, MEU1, PSR2, SDO1, IZH3, UBR2, SMF3, COX12, SPC3,
MEF1, XYL2, GAL2, CSF1, SUL2, HRT3, ERG27, CDC45, LCL2, SEN2, REX3, YLR108C, HOG1, CFT2, TML25, YPS1, YPS3, CKI1, SLX4, RRN5, ACF2, SPE4, SMD3, PCD1, YLR152C,
ACS2, RNH203, TAG1, IDP2, VTA1, TOS4, MMR1, HCR1, UPS1, NCW2, PBA1, ENT2, SEC13, EST1, TOP3, THI7, LIP2, VPS34, CSC1, IRC20, RCK2, TMA7, BOP2, SEC22, YCS4,
PIG1, MCM5, YSH1, YLR278C, RSO55, MEC3, GUF1, GSP1, ATP14, YLR297W, EXG1, HRI1, IMH1, CDC25, NKP2, YLR326W, MID2, NUP2, FKS1, CIS1, KAP95, NIT3, TAL1, VPS38, DCR2,
STE11, NMD4, FBP1, SEC61, CTF3, SMC6, REH1, COX8, VPS33, BDF1, SEI1, VIP1, CTR3, INA1, PUN1, URA4, RPN13, TDA5, CRN1, ATG23, ECM7, NGK1, HMG2, SST2, NBP1,
GAB1, YLR462W, YRF1-4, YRF1-5, COS3, YML131W, ERG13, TUB3, PHO84, ZDS2, CAC2, CUE4, TAF13, PRE8, AIM33, TUB1, ATP18, CFF1, COG8, DAK1, POB3, PIF1, OGG1, SML1, CMP2,
CYB2, RSE1, RRN11, CAT2, VPS71, CGI121, RAD52, RCF1, UNG1, OST6, PPZ1, TAF11, ERV25, ERG6, MIN4, YAP1, YPT7, AIM34, MVP1, TAF4, CLU1, SEC59, ERG5, SOK2, FMS1,
MAC1, UBC7, MSS1, MRPL3, YMR027W, FAR8, RSF1, EIS1, MIH1, CSM3, STB2, AAC1, FET3, SOV1, UBX4, IRC21, PDS5, VPS20, CTF18, ADH3, YTA12, AIP1, MTG1, ATP25, MUB1,
YPK2, PGM2, SPG4, SPC24, NCW1, JLP2, GAT2, RIM11, SIP5, NDE1, LDO45, IMP1, YMR155W, INP2, MME1, ECM5, FPY1, YMR187C, GCV2, SGS1, YMR196W, RAD14, ERG2, PFK2, YMR206W,
ERG12, MGL2, SKY1, ESC1, ERG8, FMP42, MRE11, MRPL44, ORA1, TAF7, RNH1, RNA1, TAF9, BCH1, DFG5, YHM2, COA6, FAA4, YMR253C, COX7, CUE1, PPA2, BUL1, DSK2, PRM15,
CAT8, RIT1, HSH155, GSR1, LIP1, YME2, FKS3, GAS1, ELP6, PRE5, ADH6, YRF1-6, COS1, SNO2, THI12, AAD14, FIG4, LEM3, ABH1, DAL82, RFA2, ZIM17, CLA4, PCL1, SEC21,
CUS2, WSC2, BOR1, GOR1, BNI1, PIK1, IST1, YIF1, POL2, ORC5, DSL1, NRD1, RAD50, MPA43, CWC25, LAP3, SIN4, YNL234W, BNI4, SQS1, ADE12, RRG9, MRX7, YNL208W, RTT106,
YNL195C, YNL194C, SRP1, MRPL19, TDA7, FMP41, YNL165W, IBD2, NSG2, YNL146W, AAH1, THO2, EAF7, CPT1, FAR11, NMA111, POL1, AVT4, MIC27, OCA1, NST1, TOP2, SNN1, PMS1, SWS2,
TPM1, MLF3, MSK1, RNH201, YDJ1, POR1, COX5A, COG5, ALG11, YNL040W, GPI15, IDH1, BCL1, HHT2, SPO1, MRP7, PET8, DOM34, CIT1, ATO2, RPC34, VPS27, CSE2, URK1, PHO91,
SMM1, ARE2, PPG1, HUB1, MRPS12, RSM19, MVD1, AGA1, FPK1, YNR048W, YNR064C, AIF1, YOL159C-A, CSS3, ZPS1, PEX11, RTC1, PFK27, YOL131W, YGK3, MDH2, TRM13, SMF1, MCH4, PTH4,
SKM1, WSC3, NDJ1, TPT1, SDD3, RFC4, MSH2, MPD2, ATG19, AVO1, ATP19, YOL075C, NBA1, NUF2, RTG1, THI20, PSH1, GAL11, GSH2, NGL1, PRE6, YOL036W, SMC5, OPI10, GAS5,
TOS7, ESC8, HRD1, PLB3, MDM12, COQ10, YSP3, SGT2, SLG1, TIR4, ERP4, ROD1, BUB3, STI1, PEP12, CKB2, CUE5, IRC23, TMC1, SGT1, LPL1, CKA2, YOR062C, YNG1, CYT1,
MSA1, CDC21, UFE1, OST3, YVC1, ECM3, ARF3, YOR097C, CRC1, RPT5, GCY1, PFY1, CAT5, IAH1, RGA1, ADE2, YOR131C, IDH2, SIA1, RUP1, ARP8, LSC1, SMP3, MRPL23, SLP1,
PUP1, DDP1, GET4, SWT1, HEM15, SLK19, LIP5, MCA1, BFR1, DED1, RET1, PTP2, NPT1, AIM41, MCT1, DSC3, HER1, MCP1, WTM1, MKK1, YOR238W, ABP140, DGA1, NAT5, SEC63,
TRE2, CDC31, HNT3, RPT4, RPN8, RBL2, PNT1, FSH3, PLP2, YOR292C, UAF30, MBF1, BIL1, FAA1, PMT3, LDB19, FRT1, KRE5, TEA1, CIN1, SOG2, SNX3, HAP5, PRE10, RAD17,
RDR1, FIT3, PHR1, YOR389W, YRF1-7, YPL278C, ATP15, MDL2, DIP5, FUM1, CUB1, CLN2, ATG41, RBD2, HUT1, HSP82, MMT2, FLC1, SAR1, YPL216W, IPL1, AFT2, YIG1, OXR1, DDC1,
NAB3, MF(ALPHA)1, CUP9, MRX4, BEM4, PRM4, RRD2, KES1, FRK1, ISU1, ODC1, COX11, KAP120, RNY1, TFB2, HOS3, CAR1, CQD1, DPC25, SSE1, FMP30, ATG21, INA17, PNG1, SEC62,
GLR1, YPL088W, SEC16, BRO1, SEN54, ATP4, YPL077C, MUK1, HTC1, CAM1, SGF11, YFS1, PHO85, ERG10, RMI1, RAD1, IRC15, SWI1, HST2, CIP1, RQC2, ULA1, HAT1, HAL1, ICL2,
SUT2, DSS4, RLF2, MCM4, ATP20, EAF3, YME1, CCL1, CSR2, SRO7, TIP41, PUF2, MSF1, ATG11, MAK3, BRR1, YMC1, ARO7, JID1, FCY1, NOT5, LTP1, TKL1, MDM36, YPR084W,
NVJ2, PRE2, COG4, RPN7, YLH47, NAT3, MSS18, CTF4, MEP3, RRP15, ASN1, YPR147C, YPR148C, SUE1, URN1, PIN3, ORC4, YPR172W, VPS4, CSA1, DPB2, BET2, AOS1, SEC23, MLC2,
QCR2, HPA2, YAL037W, NTG1, ERP2, YAT1, SRO77, SFT2, ATP1, BNA4, ROX3, MAP2, MRP21, AVT5, TEL1, ALG3, YBL081W, PET112, PRX1, SHP1, YBL055C, MOH1, COR1, ECM13, PRE7,
PET9, MCM2, PIM1, APN2, ACH1, RRN6, PDR3, NTH2, COQ1, DSF2, YBR013C, GAL7, GAL10, GAL1, POA1, EDS1, PDX3, CSG2, ATP3, CST26, ZTA1, MUM2, TSC3, YBR062C, RDH54,
PFF1, ECM33, SEC18, SPT7, UBC4, YBR085C-A, RFC5, POL30, SIP4, ARG3, IML2, PRY1, NET1, SMC3, MPM1, LAS21, NUP82, YHC3, BIT61, ZAP1, LOG1, PEP8, CHM7, NSP1, BET4,
MAD2, COQ21, YCL019W, EGO2, YDR034C-D, PCC1, YDR034C-C, YDR210W-A, YFL002W-A, YHR050W-A, NBL1, LSO1, RRT15, YLR342W-A, YLR361C-A, YLR410W-A, YML054C-A, YSF3, YMR105W-A, GIP2, MCO10, YOR192C-A, YOR343W-B, YOR343W-A, YRF1-8,
YAL063C-A, YAL037C-A, YCL020W, YDR210W-B, YDR261W-A, YDR261W-B, YFL002W-B, YGR161W-A, YGR161W-B, YLR410W-B, YOR034C-A, YOR192C-B, YBL100W-A, YBL100W-B

Microarray analysis - WT vs TF Deletion (indirect evidence; Lardenois 2015, PMID 25957495). Strain SK1. Condition: Grown in sporulation medium (SPII for 4 h) under standard conditions. Transcription factor gene deletion. Genes positively regulated (859):
FLO9, TIM12, RXT2, YBR096W, MUD1, SHE3, HSL7, MEC1, ATG42, SLI15, CDC28, UBS1, TYR1, YPC1, YBR184W, MBA1, PCH2, GDT1, NTC20, MSI1, YBR197C, KTR4, YBP1, YBR220C, MCX1,
SWC5, ARC40, VHC1, ABD1, PRP5, THI2, YBR242W, ALG7, BIT2, HSM3, CHK1, PAF1, DUG2, APM3, VAC17, PRD1, MGR1, PDI1, GID7, GFD2, LSB5, RRP7, STP22, YCL001W-B, CDC10,
CIT2, SAT4, ADP1, CTR86, SED4, ERS1, ADY3, MFG1, RRI1, YDL199C, ASF2, SNF3, NUS1, UFD2, MRX19, AIT1, GID12, UGX2, MSH5, RPC53, RPN5, LDB17, CCT4, BPL1, IWR1,
YDL109C, QRI7, BUG1, ASM4, LUC7, SUB2, THI3, UBC9, NAT1, ARP2, MPS1, YDL012C, PTC1, RAD57, PSF1, DAD1, KCS1, MLG1, FAL1, VPS54, PST2, HEM12, VMS1, UBC5, SHU2,
ILT1, TVP15, TRS85, TMA64, MTC5, FIN1, YDR131C, MRX16, PEX7, SAN1, TAF12, SSY1, STB3, HSP42, SCC2, NUP42, REF2, RAV2, COQ4, EBS1, UME6, MSS4, YDR222W, SIR4, PCF11,
PRP42, SEC26, YDR239C, SNU56, MNN10, TRS23, BTT1, CHL4, RKM4, DON1, ZIP1, NSE3, HRQ1, SRP101, PFU1, SSF2, SWA2, ASP1, PEP7, SKP1, UBX5, IRC3, RQC1, MRX8, SVF1,
SPC110, TFC6, XRS2, PHO92, BCS1, ARO10, NKP1, MUS81, IAT4, SPT3, RPT3, RPB7, SIZ1, STE14, ERD1, SYF1, SIP1, DYN2, PPZ2, THI74, YDR444W, ECM11, TSA2, NHX1, DIG2,
VPS52, VPS72, SLD5, ITR1, SEC20, SAM2, GMC1, SMT3, HLR1, YDR544C, FRD1, RAD23, ECM10, URA3, PXP1, EDC3, YEA6, IRC22, NOP16, SEC3, SPC25, ISC1, PRO3, CHO1, GAL83,
MXR1, MEI4, CAJ1, JHD1, PCL6, GPP2, THO1, MOT2, AIM10, PUP3, SHC1, AST2, RTT105, NUP157, GLE2, LSM4, BOI2, SCS2, GLC7, GDI1, DDI1, LSM5, YER152C, COG3, RAD4,
BRR2, PDA1, DMC1, YER187W, COS4, GNA1, CDC4, MSH4, NIC96, FAR7, GCN20, ATG18, CDC14, CNN1, BNA6, RET2, HXK1, VEL1, HFM1, RMR1, ZIP2, PDE1, CSE1, SAP4, KIP3,
SKI8, YPT32, POX1, IME4, YGL185C, MND1, BUD13, NUP49, AIM14, YGL159W, CDC43, PEX14, NUT1, GPI10, MON1, SNF4, CUE3, VPS73, SRM1, SPC105, NUP145, MAD1, GUP1, SCY1, MIY3,
HNM1, MPS2, NPY1, SGF73, ALG2, YBP2, PRM8, VIR1, HOP2, PGD1, ATE1, COG7, PEX31, ECT1, EAT1, VMA7, ACB1, RSC1, PEF1, UPF3, MRPL25, ESP1, TEL2, DAM1, YGR117C,
NUP57, PRE9, VPS62, CHO2, OKP1, TFG1, XKS1, SLI1, HSV2, AZR1, AMA1, YGR226C, YGR237C, KEL2, YAP1802, LSC2, BRF1, NOP19, TNA1, APL6, BUD32, MES1, BIO2, COS6, CBP2,
YHL026C, SNF6, RIM4, NPR3, SPO11, OPI1, ETP1, HSE1, LEU5, TCD1, NEM1, SPO13, YSC84, YSC83, VMA16, RRM3, ERC1, YHR033W, NEL1, PUT2, PAN5, PPE1, NMD2, SAE3, YNG2,
SFB3, KIC1, SBE22, BZZ1, DMA1, ORC6, SET1, EPT1, ARP1, ARO9, YHR140W, DCD1, CRP1, PEX28, LIN1, REC104, TDA11, ATG7, STB5, SVP26, GND1, KOG1, PTH1, AIM46, RPN10,
SMN1, SET5, FLO5, YHR214W, YHR214W-A, YHR217C, SPO22, HOP1, ASG7, SET2, FAR1, INO1, DAS1, IDS2, LCB3, YJL132W, SPT10, MTC1, IME2, MEF2, BBC1, MPS3, MAD3, NOP9, CTK2,
AVT1, CAL4, LSM8, BNA1, GEA1, CPR7, HUL4, OSM1, KCH1, YJR056C, RFC2, OPI3, MOG1, YJR084W, FIP1, YJR098C, VPS25, URA8, NNF1, RSF2, SGM1, TTI2, IML1, COS9, PEX1,
PXA2, SRP102, RPT1, TGL1, SHE2, PGM1, YPK1, DGR2, OAC1, ABF1, AAT1, YKL091C, SRX1, MDH1, HOT13, DHR2, AAN1, LHS1, ASK1, CSE4, ELM1, ANR2, UGP1, TUL1, PAN3,
MFI2, UFD4, AUR1, VPS1, PAP1, TOF2, FPT1, IRS4, GCN3, SAP190, SET3, GMH1, CAF4, SPC34, HFL1, YSR3, TFA2, YKR070W, HBS1, YLL054C, RNP1, GPI13, RTT109, CMS1, THI73,
UBR2, AAT2, YLR031W, STU2, GEP5, KIN2, APC9, YLR108C, USB1, CKI1, TAG1, PNP1, CRR1, CDC123, RED1, REC102, DCR2, VID22, CST9, INA1, YLR415C, ATG17, SPP382, MRPL4, GMC2,
HMG2, GAB1, BUL2, ARG81, RPM2, TUB1, DUS1, DAK1, ORC1, SML1, YML053C, SUR7, GAL80, CAT2, CGI121, NDC1, UNG1, UBX2, VRL1, YPT7, MVP1, PLB2, SEC59, BUD22, MAC1,
UBC7, ARP9, RCH1, IOC4, FAR3, SOV1, AVO2, ABF2, PDS5, SEC14, NPL6, SRT1, YKU80, MED11, RPL15B, SAS2, ECM16, REC114, ERG29, LDO45, LDO16, YIM1, YMR155W, ATG16, CVM1,
INP2, MLH1, ALD2, HOT1, MMT1, FPY1, YMR196W, CIK1, INP1, YMR209C, CEF1, SCJ1, ESC1, TAF7, TRI1, RNH1, BCH1, CUS1, FAA4, TRM732, YMR262W, SAP30, BUL1, FCP1, NGL2,
PRC1, FKS3, YMR315W, YNL338W, COS1, VNX1, ABH1, PFS2, MCK1, BXI1, CAF40, ALP1, POL2, DSL1, SIP3, FOL1, RAD50, SUI1, JJJ1, SSU72, RAP1, IES2, MRX7, MER1, SPS19,
SLZ1, YNL194C, NPR1, APC1, PSD1, SKO1, RIA1, ALF1, FAR11, NMA111, DMA2, INP52, RHO2, TOP2, TCB2, EOS1, MKS1, FKH2, VAC7, SFB2, COG6, HDA1, SPO1, YNL011C, CIT1,
SWM2, NRM1, ARE2, SNF12, MPP6, CPR8, YNR048W, POP2, SPT20, NOP8, MED7, YOL131W, HRP1, MDY2, ZEO1, YOL107W, NDJ1, ITR2, IZH4, PKH2, HMI1, RFC4, DSC2, NUF2, YOL057W,
GPM3, THI20, PEX15, MSE1, YOL029C, YAP7, LAG2, DIS3, HRD1, HTZ1, PFA4, YSP3, DNL4, TSR3, AUS1, DDL1, AHC1, DBP5, SGT1, ALG8, VPS5, SKI7, RTS2, BUD21, WHI5,
OST3, LEU9, TFC7, CEX1, TRS33, RPT5, RTC5, LEO1, UBP2, AFI1, IDH2, SMP3, ATG40, ISN1, YRR1, GLN4, ALE1, MPC54, LAS17, MSB1, ULS1, HIS3, RFC1, HER1, WTM1,
HES1, ESA1, APC5, CLP1, GCD1, FSF1, RFM1, YOR296W, MBF1, PMT3, LDB19, MYO2, VMA4, REV1, MNE1, MEK1, SOG2, FEX2, HFI1, VIK1, GYP5, YPL247C, SRP68, THI6, IPL1,
RKM1, DDC1, MRN1, RTT10, CTI6, MEX67, MLH3, BEM4, RRD2, ODC1, TBF1, HHO1, TFB2, MEI5, VPS30, DBP1, HOS3, CAR1, ELP4, ATG21, BRO1, BTS1, LCL1, LGE1, OAZ1,
CAM1, PHO85, ERG10, MET12, HST2, CIP1, TFC8, NCR1, ULA1, SNF8, HAT1, CIT3, YPR003C, ICL2, REC8, YPR015C, APL4, SRO7, ARP7, MCM16, ATG11, MAK3, NHP6A, SEC8, BRR1,
YPR071W, NOT5, LTP1, MRL1, SRP54, PRE2, FHL1, RPN7, DBF20, RRG8, CLB5, ANT1, SCD6, MMS1, BSP1, BET2, AOS1, SEC23, ATG13, OAF1, GIP4, SWH1, YAR066W, YAR068W, YBL109W,
PKC1, BNA4, SCS22, MAP2, CDC27, AST1, KIP1, YEL1, PTH2, PTC3, YBL036C, STU1, HEK2, YBL029W, NCL1, MCM2, ACH1, RRN6, FMT1, SCT1, ALK2, HIR1, PDR3, FLR1, CDS1,
RKM3, SCO1, REB1, YBR053C, PRP6, MUM2, YBR062C, TIP1, SEC18, AAC3, SRS2, DPB11, EXO70, ALY2, ICS3, YJL068C, PEP8, NUP192, SNX4, BET4, VPS53, YDR246W-A, YER078W-A, YER188C-A, YGR109W-B,
YHL015W-A, YIL080W, YIL082W-A, DPI8, YLR466C-B, YOL019W-A, MCO10, YOR394C-A, YPL119C-A

Microarray analysis - WT vs TF Deletion (indirect evidence; Lardenois 2015, PMID 25957495). Strain SK1. Condition: Grown in rich media with acetate (YPA) under standard conditions. Transcription factor gene deletion. Genes positively regulated (660):
FLO9, HSL7, EXO5, SMY2, YBR220C, DAD3, ERT1, RRT2, HIS7, ARO4, TRS20, TAE1, MIC12, EFM2, PPS1, SSH1, VAC17, PEX34, LRE1, GFD2, RNQ1, LEU2, YCL002C, SAT4, RHB1,
SNT1, PER1, THR4, PWP2, SRB8, TUP1, ABP1, MSH3, AAD4, LRG1, HO, CDC13, SHR3, GLE1, GGC1, RPL41A, AIT1, DLD2, DLD1, SFA1, YDL159W-A, YDL144C, BPL1, RPL41B, VCX1,
EXP1, YFH1, TRM3, YDL109C, NSE4, RPL13A, CBS1, MBP1, LHP1, STP4, SIR2, NHP10, RAD57, NSI1, KRS1, BAP3, MAK21, TVP23, FOB1, MRX14, SAN1, SWI5, HOM2, SAC3, NUP42,
UME6, RAD9, YDR222W, FMN1, CHL4, CIA1, MRX10, SRP101, SUR2, ATP5, PRO1, SRB7, SSF2, TIM11, YDR341C, KEI1, ATP17, SXM1, UTP5, HPT1, RPB7, ADE8, SIZ1, BNA7, DOT1,
ADA2, YHP1, HEH2, PFA5, RPL27B, TRS31, RIB3, SDH7, FIT1, STL1, YDR544C, RPL12A, MAK10, AFG1, VMA8, TCA17, ANP1, ECM10, BUD16, URA3, PMP2, GTT3, MNN1, BIM1, SMB1,
FIR1, TPA1, HOM3, HIS1, FCY2, HMF1, FCY22, CEM1, THO1, ICL1, TDA2, PTP3, ICP55, ILV1, PTC2, TRP2, MET6, PRS2, SPR6, YER134C, CHD1, ADK2, FAU1, YER186C, SNO3,
SNZ3, AAD16, AGP3, YFL051C, RGD2, RPO41, MOB2, RPL22B, AGX1, GYP8, SMX2, SPB4, DEG1, SAD1, YFR006W, YFH7, MIC19, RSC8, DUG1, MRX20, HXK1, IRC7, MNT2, ADH4, RAI1,
RTF1, TAN1, MDM34, ARO8, YIP4, TPN1, NUP49, CDC43, ARO2, RSM23, SNF4, SLD3, NSA1, YGL108C, YGK1, NUP145, MF(ALPHA)2, RPB9, SDS23, TYW3, TIF4632, DST1, HEM2, SCW11, PIB2,
CKB1, JAC1, PUF4, RPN14, ERG26, EFM5, PRP18, ECT1, MSB2, THG1, ERV1, IMO32, BUD9, MTE1, ADE6, COX18, SMD1, YGR079W, SLX9, GCD2, DRN1, VAS1, CLB1, SPT6, NUP57,
UTP8, NAT2, CYS4, PUS6, MSM1, YIP1, ATF2, HIP1, ADE3, YGR210C, CCH1, NAS6, TNA1, MES1, MAL13, ECM34, ARN1, EFM1, VMR1, GUT1, SNF6, STE20, LAG1, OSH7, TIM10,
DED81, YHR020W, MAS2, THR1, ERC1, PIH1, BRL1, MSC7, INM1, FSH1, COX6, MED6, GIC1, SSZ1, YHR078W, SAM35, GEP4, GRE3, TRR2, APE4, TOM71, MSH1, LSM12, WSS1, YCK1,
DSE2, MRPL6, SOL3, MTG2, NMD3, ROF1, MDM31, AIM18, MNL1, FLO5, YHR217C, AIM20, YIR042C, HXT8, OPT1, PEX2, NUC1, LAA1, NCE101, PHO90, UBP12, SOP4, RPL17B, SET2, ERG20,
RPB4, MRS3, SPT10, MPP10, TES1, GEF1, URB2, CYC1, UTR1, AIM24, RPL43B, SFC1, AIM25, NNF1, RSM7, ENT3, MNS1, HMS2, YRA2, SAC1, EMC3, ADD66, LOS1, EAP1, DPH2,
ELF1, RSM22, PMU1, SRP21, OAC1, VPH2, APN1, HSL1, CUE2, PSG1, NUP100, TOA2, TTI1, MAE1, TFA1, TCD2, MAK11, SWD2, URB1, SFT1, MEH1, MIC60, ALY1, SAP190, KAE1,
UIP5, MRS4, PAM17, AIM29, MSA2, DAD2, PRP16, RPL40B, MLP1, FLO10, ENT4, PRP19, GPI13, DNM1, TEN1, SHM2, PET309, RAX2, ZRT2, YLR162W, CBF5, YLR179C, SAM1, UPS1, HMX1,
ATP14, TAL1, ILV5, ADE13, NAM2, ATP10, BUL2, COQ5, VPS9, YML096W, ATP18, TDA9, CPR3, HMG1, ITT1, SUR7, GAL80, LFT1, YOX1, MRPL39, YPT7, PLB2, CLU1, YMR013W-A, IMP2,
SUB1, ERB1, AEP1, VBA1, YTA12, NPL6, UTP15, EUC1, MED11, FOL3, ADE17, TPP1, RGM1, SSO2, CLN1, DML1, FSH2, UBP8, MTF1, RRP5, RPS10B, ZRC1, RKR1, CUE1, RRN9,
AEP2, DSS1, ADE4, ATM1, YNL338W, SNO2, SNZ2, AAD14, RPD3, MDJ2, EGT2, PHA2, SKP2, ZIM17, TOS6, CAF40, POP3, ERG24, CAF120, ALP1, POP1, ADE12, PPN2, GCR2, YNL190W,

Systematic name: YDR207C
Product: DNA-binding transcriptional regulator UME6
